An enzyme

Reaction:
- ATP + 3-amino-5-hydroxybenzoate + a holo-[acyl-carrier protein] = 3-amino-5-hydroxybenzoyl-[acyl-carrier protein] + AMP + diphosphate

Reactions in KEGG:
- ATP + 3-Amino-5-hydroxybenzoate + Acyl-carrier protein <=> 3-Amino-5-hydroxybenzoyl-[acyl-carrier protein] + AMP + Diphosphate (R12789)

Substrates:
- ATP; 3-amino-5-hydroxybenzoate; holo-[acyl-carrier protein]

Products:
- 3-amino-5-hydroxybenzoyl-[acyl-carrier protein]; AMP; diphosphate

Pathways:
- Biosynthesis of ansamycins (map01051)

This enzyme is 3-amino-5-hydroxybenzoate---[acyl-carrier protein] ligase.
EC 6.2.1.74
Class: Ligases > Forming carbon-sulfur bonds > Acid-thiol ligases
Systematic name: 3-amino-5-hydroxybenzoate:[acyl carrier protein] ligase (AMP-forming)
Also called: rifA (gene name); mitE (gene name)

Comment:
- During the biosynthesis of most ansamycin antibiotics such as rifamycins, streptovaricins, naphthomycins, and chaxamycins, the activity is catalysed by the loading domain of the respective polyketide synthase (PKS), which transfers the substrate to the acyl-carrier protein domain of the first extension module of the PKS. During the biosynthesis of the mitomycins the reaction is catalysed by the MitE protein, which transfers the substrate to a dedicated acyl-carrier protein (MmcB).

Orthologs:
- rifamycin polyketide synthase modules 1, 2 and 3 (rifA, K15670)

History:
- EC 6.2.1.74 created 2021

References:
- Admiraal SJ et al. The loading module of rifamycin synthetase is an adenylation-thiolation didomain with substrate tolerance for substituted benzoates. Biochemistry 40:6116-23 (2001) PMID:11352749
- Admiraal SJ et al. The loading and initial elongation modules of rifamycin synthetase collaborate to produce mixed aryl ketide products. Biochemistry 41:5313-24 (2002) PMID:11955082
- Admiraal SJ et al. A Switch for the transfer of substrate between nonribosomal peptide and polyketide modules of the rifamycin synthetase assembly line. J Am Chem Soc 125:13664-5 (2003) PMID:14599196
- Chamberland S et al. Synthesis of potential early-stage intermediates in the biosynthesis of FR900482 and mitomycin C. Org Lett 11:791-4 (2009) PMID:19161340
